NAD
Cricetulus griseus, Comparative Toxicogenomics Database, MeSH D009243

Effects on cell and tissue processes:
- [Camptothecin affects regulation of purine nucleotide metabolic process] which results in decreased abundance of NAD, in CHO Cells (PMID 9727944)
